Compound: beta-D-Fructose 1,6-bisphosphate
KEGG compound C05378

Properties:
Formula: C6H14O12P2
Exact mass: 339.9961
Mol weight: 340.12

Reactions:
beta-D-Fructose 1,6-bisphosphate <=> Glycerone phosphate + D-Glyceraldehyde 3-phosphate (R01070, EC 4.1.2.13)
ATP + D-Fructose 1-phosphate <=> ADP + beta-D-Fructose 1,6-bisphosphate (R02071, EC 2.7.1.56)
Diphosphate + beta-D-Fructose 6-phosphate <=> Orthophosphate + beta-D-Fructose 1,6-bisphosphate (R02073, EC 2.7.1.90)
ATP + beta-D-Fructose 6-phosphate <=> ADP + beta-D-Fructose 1,6-bisphosphate (R04779, EC 2.7.1.11)
beta-D-Fructose 1,6-bisphosphate + H2O <=> beta-D-Fructose 6-phosphate + Orthophosphate (R04780, EC 3.1.3.11)
beta-D-Fructose 6-phosphate + ADP <=> beta-D-Fructose 1,6-bisphosphate + AMP (R09084, EC 2.7.1.146)

Cross-references:
PubChem: 7752
PDB-CCD: FBP[PDBj]
NIKKAJI: J322.162H
